Automatic matches of the figure's words to Homo sapiens gene names (unchecked): TAL1

Caption: Transcriptomic response of PP pathway genes to increases in NADPH demand. Induction levels (fold-changes) are indicated in boxes for 100 (left), 200 (center) and 300 (right) mM acetoin. Upregulated genes are shown in red.
Paper: A comparative transcriptomic, fluxomic and metabolomic analysis of the response of Saccharomyces cerevisiae to increases in NADPH oxidation. Magalie Celton, et al. BMC Genomics. 2012;13:317-317. PMC3431268, F4
Pathway figure: Transcriptomic response of PP pathway genes to increases in NADPH demand
